MNXR158221: Metabolism (Formation/Degradation) of HisProLys

Reaction: L-histidine + L-proline + L-lysine = Histidyl-Prolyl-Lysine + 2 H2O
Mass and charge balanced.
Compounds:
- L-histidine (MNXM1107769; chebi:57595), C6H9N3O2, charge 0, SMILES [NH3+][C@@H](CC1=CNC=N1)C(=O)[O-]
- L-proline (MNXM114; chebi:60039), C5H9NO2, charge 0, SMILES O=C([O-])[C@@H]1CCC[NH2+]1
- L-lysine (MNXM1364268; chebi:32551), C6H15N2O2, charge 1, SMILES [NH3+]CCCC[C@H]([NH3+])C(=O)[O-]
- Histidyl-Prolyl-Lysine (MNXM744750; biggM:hisprolys), C17H29N6O4, charge 1, SMILES N[C@H](CC1=CNC=N1)C(=O)N1CCC[C@@H]1C(=O)N[C@H](CCCC[NH3+])C(=O)O
- H2O (WATER; mnx:WATER), H2O, charge 0, SMILES [H]O[H]

The same reaction in each source database:
- BiGG HISPROLYSr (Metabolism (Formation/Degradation) of HisProLys): L-Histidine + L-Lysine + L-Proline = 2 H2O H2O + Histidyl-Prolyl-Lysine
- VMH HISPROLYSr: 2 Water + Histidyl-Prolyl-Lysine => L-lysine + L-histidine + L-proline
